Ceramide signalling
Signed pathway graph from Reactome. Organism: Homo sapiens.

- H2O activates or gives rise to (+) PHOSPHOCHOLINE
- Activated N-SMase (Mg cofactor) is a complex of mature NGF homodimer:p75NTR, SMPD2, Mg2+
- Activated N-SMase (Mg cofactor) activates or gives rise to (+) PHOSPHOCHOLINE

Genes (2): NGF, SMPD2